Model of conserved bile acid-like signaling pathways in nematodes and mammals
Structural Conservation of Ligand Binding Reveals a Bile Acid-like Signaling Pathway in Nematodes. Xiaoyong Zhi, et al. J Biol Chem. 2012 Feb 10;287(7):4894-4903. PMC3281614, F6

Model of conserved bile acid-like signaling pathways in nematodes and mammals. Bile acid-like signaling pathways in mammals and nematodes are compared and illustrated. Free-living nematodes (e.g. C. elegans) produce their own DAF-12 ligands to regulate the reproductive development. Parasitic nematode (e.g. hookworms) might use the host bile acid(-like) metabolites to activate their DAF-12 to regulate the reproductive development.

Automatic matches of the figure's words to Caenorhabditis elegans gene names (unchecked): daf-36, daf-9, daf-12
